Left side:
- 1,3-dihexadecanoyl-2-(9Z-octadecenoyl)glycerol [1,3-dipalmitoyl-2-oleoylglycerol]: CHEBI:75688; formula C53H100O6, charge 0; SMILES CCCCCCCC/C=C\CCCCCCCC(=O)OC(COC(=O)CCCCCCCCCCCCCCC)COC(=O)CCCCCCCCCCCCCCC
- H2O [water]: CHEBI:15377; formula H2O, charge 0; SMILES O
Right side:
- 1,3-dihexadecanoylglycerol [1,3-dipalmitoylglycerol]: CHEBI:77619; formula C35H68O5, charge 0; SMILES CCCCCCCCCCCCCCCC(=O)OCC(O)COC(=O)CCCCCCCCCCCCCCC
- (9Z)-octadecenoate [oleate]: CHEBI:30823; formula C18H33O2, charge -1; SMILES CCCCCCCC/C=C\CCCCCCCC(=O)[O-]
- H(+) [hydron]: CHEBI:15378; formula H, charge 1; SMILES [H+]
Reaction SMILES (left to right): CCCCCCCC/C=C\CCCCCCCC(=O)OC(COC(=O)CCCCCCCCCCCCCCC)COC(=O)CCCCCCCCCCCCCCC.[H]O[H]>>CCCCCCCCCCCCCCCC(=O)OCC(O)COC(=O)CCCCCCCCCCCCCCC.CCCCCCCC/C=C\CCCCCCCC(=O)[O-].[H+]
Status: approved, chemically balanced.

Enzymes curated in Swiss-Prot (6 proteins, 6 organisms):
- Rattus norvegicus (Rat): Plb1, Phospholipase B1, membrane-associated (O54728; physiological direction left-to-right; experimental; PMID:9442064)
- Cavia porcellus (Guinea pig): PLB1, Phospholipase B1, membrane-associated (O70320; physiological direction left-to-right; by similarity)
- Homo sapiens (Human): PLB1, Phospholipase B1, membrane-associated (Q6P1J6; physiological direction left-to-right; by similarity)
- Monodelphis domestica (Gray short-tailed opossum): PLB1, Phospholipase B1, membrane-associated (Q06HQ7; physiological direction left-to-right; by similarity)
- Mus musculus (Mouse): Plb1, Phospholipase B1, membrane-associated (Q3TTY0; physiological direction left-to-right; by similarity)
- Oryctolagus cuniculus (Rabbit): PLB1, Phospholipase B1, membrane-associated (Q05017; physiological direction left-to-right; by similarity)

Literature: PMID:9442064

These participants make up RHEA:40983: 1,3-dihexadecanoyl-2-(9Z-octadecenoyl)glycerol + H2O = 1,3-dihexadecanoylglycerol + (9Z)-octadecenoate + H(+)
